Candidate Homo sapiens genes, from OCR of the figure and alias matching: NAPRT, NAMPT, SIRT1, CASTOR1, PDK1, ULK1, RHEB

Caption: Pathway representation of metabolism model. Three distinct areas in the cell are represented: cytoplasm, lysosome, and nucleus. Key components in the insulin/IGF-1/mTOR signaling pathway are represented in brown, components in the Preiss-Handler and salvage pathways are in blue, and AMPK, which couples the two major pathways, is in green. Some proteins may be activated by AAs, such as leucine (blue circles) and arginine (red circles), and insulin (green triangles). AA sensors (e.g., sestrin2) are represented in white rounded rectangles. Solid arrows represent biochemical reactions, dashed arrows represent protein translocation
Paper: Interactions among mTORC, AMPK and SIRT: a computational model for cell energy balance and metabolism. Mehrshad Sadria, et al. Cell Commun Signal. 2021;19:57. PMC8135154, F1
Pathway figure: Interactions among mTORC, AMPK and SIRT: a computational model for cell energy balance and metabolism
